Organism: Saccharomyces cerevisiae (strain ATCC 204508 / S288c) (Baker's yeast)

Member: Sphingosine-1-phosphate lyase, gene DPL1 (YDR294C), UniProt Q05567, EC 4.1.2.-, 4.1.2.27
  sphinganine 1-phosphate => hexadecanal + phosphoethanolamine [RHEA:18593] PMID:20696404, PMID:25345524, PMID:9334171, PMID:9464245
  (4R)-hydroxysphinganine 1-phosphate => (2R)-hydroxyhexadecanal + phosphoethanolamine [RHEA:55208] PMID:18487605, PMID:25345524
  Cofactors: pyridoxal 5'-phosphate
  Location: Endoplasmic reticulum membrane; Single-pass type I membrane protein
  Function: Sphingosine-1-phosphate lyase that cleaves phosphorylated sphingoid bases (PSBs), such as sphingosine-1-phosphate, into fatty aldehydes and phosphoethanolamine (PubMed:20696404, PubMed:25345524, PubMed:9334171). Prefers C-16 dihydrosphingosine-l-phosphate (DHS-P) as a substrate. Regulates intracellular levels of sphingolipid long-chain base phosphates (LCBPs) (PubMed:11795842). Plays a role in the regulation of global responses to nutrient deprivation in yeast (PubMed:10329480).
Member: Inositol phosphosphingolipids phospholipase C, gene ISC1 (YER019W), UniProt P40015, EC 3.1.4.-
  an N-acyl-(4R)-4-hydroxysphinganine-1-phosphoinositol + H2O => 1D-myo-inositol 1-phosphate + an N-acyl-(4R)-4-hydroxysphinganine + H(+) [RHEA:55688] PMID:11006294
  a mannosylinositol-1-phospho-N-acyl-sphingoid base + H2O => mannosylinositol-1-phosphate + an N-acyl-sphingoid base + H(+) [RHEA:55696] PMID:11006294
  an inositol phosphomannosylinositol-1-phospho-N-acyl-(4R)-4-hydroxysphinganine + H2O => mannosyldiinositol-1-phosphate + an N-acyl-(4R)-4-hydroxysphinganine + H(+) [RHEA:55700] PMID:11006294
  Cofactors: Mg(2+)
  Regulation: Activated through localization to mitochondria in specific growth phases.
  Location: Endoplasmic reticulum membrane; Multi-pass membrane protein. Mitochondrion outer membrane; Multi-pass membrane protein
  Evidence for the pathway: experimental (PMID:11006294)
Member: Ceramide synthase LAC1, gene LAC1 (YKL008C), UniProt P28496, EC 2.3.1.297
  a very long-chain fatty acyl-CoA + a sphingoid base => an N-(very-long-chain fatty acyl)-sphingoid base + CoA + H(+) [RHEA:61480] PMID:11694577, PMID:15692566, PMID:37953642, PMID:38964337, PMID:39528796
  hexacosanoyl-CoA + sphinganine => N-hexacosanoylsphinganine + CoA + H(+) [RHEA:33351] PMID:15692566
  eicosanoyl-CoA + sphinganine => N-eicosanoylsphinganine + CoA + H(+) [RHEA:36555] PMID:15692566
  sphinganine + a fatty acyl-CoA => an N-acylsphinganine + CoA + H(+) [RHEA:34735] PMID:11694577
  (4R)-hydroxysphinganine + a fatty acyl-CoA => an N-acyl-(4R)-4-hydroxysphinganine + CoA + H(+) [RHEA:35651] PMID:11694577
  Regulation: As part of the ceramide synthase complex, inhibited by the sphinganine analog mycotoxin, fumonisin B1 (FB1) (PubMed:38964337, PubMed:39528796). Activated by ACB1, as part of the ceramide synthase complex (PubMed:39528796).
  Location: Endoplasmic reticulum membrane; Multi-pass membrane protein
  Function: Component of the ceramide synthase complex that catalyzes the transfer of the acyl chain from acyl-CoA to a sphingoid base, with high selectivity toward hexacosanoyl-CoA (C26:0-CoA) (PubMed:11694577, PubMed:15692566, PubMed:37953642, PubMed:39528796). N-acylates sphinganine and phytosphingosine bases to form dihydroceramides and phytoceramides, respectively (PubMed:11694577, PubMed:15692566). Redundant with LAG1 (PubMed:39528796). Facilitates ER-to-Golgi transport of GPI-anchored proteins. Has a lower affinity for phytosphingosine (PHS) than dihydrosphingosine (DHS); PHS is required for the synthesis of phytoceramides and the formation of nuclear envelopes (PubMed:31164445). Along with LAG1, plays a role in pheromone-induced MAP kinase-activation of mating and formation of diploid cells (PubMed:26726837). May also play a role, together with LAG1, in the polarized membrane distribution of phosphatidylinositol 4,5 biphosphate required for STE5 localization to the plasma membrane (PubMed:26726837).
  Evidence for the pathway: experimental (PMID:11694577, PMID:15692566)
Member: Ceramide synthase LAG1, gene LAG1 (YHL003C), UniProt P38703, EC 2.3.1.297
  a very long-chain fatty acyl-CoA + a sphingoid base => an N-(very-long-chain fatty acyl)-sphingoid base + CoA + H(+) [RHEA:61480] PMID:11694577, PMID:12869556, PMID:37953642
  hexacosanoyl-CoA + sphinganine => N-hexacosanoylsphinganine + CoA + H(+) [RHEA:33351] PMID:12869556
  tetracosanoyl-CoA + sphinganine => N-tetracosanoylsphinganine + CoA + H(+) [RHEA:33591] PMID:12869556
  eicosanoyl-CoA + sphinganine => N-eicosanoylsphinganine + CoA + H(+) [RHEA:36555] PMID:12869556
  sphinganine + a fatty acyl-CoA => an N-acylsphinganine + CoA + H(+) [RHEA:34735] PMID:11694577
  (4R)-hydroxysphinganine + a fatty acyl-CoA => an N-acyl-(4R)-4-hydroxysphinganine + CoA + H(+) [RHEA:35651] PMID:11694577
  Regulation: As part of the ceramide synthase complex, inhibited by the sphinganine analog mycotoxin, fumonisin B1 (FB1) (PubMed:39528796). Activated by ACB1, as part of the ceramide synthase complex (PubMed:39528796).
  Location: Endoplasmic reticulum membrane; Multi-pass membrane protein
  Evidence for the pathway: experimental (PMID:11694577, PMID:12869556)
Member: Serine palmitoyltransferase 1, gene LCB1 (YMR296C), UniProt P25045, EC 2.3.1.50
  L-serine + hexadecanoyl-CoA + H(+) = 3-oxosphinganine + CO2 + CoA [RHEA:14761] PMID:10713067, PMID:11781309, PMID:15485854, PMID:8058731
  Cofactors: pyridoxal 5'-phosphate
  Location: Cytoplasm. Endoplasmic reticulum membrane; Multi-pass membrane protein
  Function: Component of serine palmitoyltransferase (SPT), which catalyzes the committed step in the synthesis of sphingolipids, the condensation of serine with palmitoyl CoA to form the long chain base 3-ketosphinganine.
Member: Serine palmitoyltransferase 2, gene LCB2 (YDR062W), UniProt P40970, EC 2.3.1.50
  L-serine + hexadecanoyl-CoA + H(+) = 3-oxosphinganine + CO2 + CoA [RHEA:14761] PMID:10713067, PMID:11781309, PMID:15485854, PMID:8058731, PMID:8063782
  Cofactors: pyridoxal 5'-phosphate
  Location: Cytoplasm. Endoplasmic reticulum. Membrane; Multi-pass membrane protein
Member: 3-ketodihydrosphingosine reductase TSC10, gene TSC10 (YBR265W), UniProt P38342, EC 1.1.1.102
  3-oxosphinganine + NADPH + H(+) => sphinganine + NADP(+) [RHEA:22640] PMID:16431155, PMID:9804843, PMID:35667415
  Location: Endoplasmic reticulum membrane; Multi-pass membrane protein
  Evidence for the pathway: experimental (PMID:9804843)

Pathway: sphingolipid metabolism (lipid metabolism) in Saccharomyces cerevisiae (strain ATCC 204508 / S288c) (Baker's yeast).
